Reaction: ATP + L-Histidine + 4-Aminobutanoate <-> Diphosphate + AMP + Homocarnosine (SABIO-RK)

Homo sapiens: carnosine synthase (EC 6.3.2.11). Source: Regional distribution of homocarnosine, homocarnosine-carnosine synthetase and homocarnosinase in human brain (PMID 448355).
  - ATP + 4-Aminobutanoate + L-Histidine => AMP + Diphosphate + Homocarnosine; tissue temporal cortex; rate law Michaelis-Menten; pH 7.4, 37 °C; concentration(4-Aminobutanoate) 0 to 0.02 M, Vmax 5e-12 mol s^-1 g^-1, Km(4-Aminobutanoate) 0.0088 M, concentration(ATP) 0.004 M
Rattus norvegicus: carnosine synthase (EC 6.3.2.11). Source: Regional and subcellular distribution of homocarnosine-carnosine synthetase in the central nervous system of rats (PMID 621500).
  - L-Histidine + ATP + 4-Aminobutanoate => AMP + Homocarnosine + Diphosphate; tissue cerebellum; pH 7.4; Km(4-Aminobutanoate) 0.0125 M
  - ATP + L-Histidine + 4-Aminobutanoate => Homocarnosine + AMP + Diphosphate; tissue spinal cord; pH 7.4; Km(4-Aminobutanoate) 0.0111 M
  - ATP + 4-Aminobutanoate + L-Histidine => Diphosphate + AMP + Homocarnosine; tissue olfactory bulb; pH 7.4; Km(4-Aminobutanoate) 0.0182 M